Causal activity model. Organism: Saccharomyces cerevisiae S288C.

1. activity of NRE1 [no data found: GO_REF:0000015]
   part of: biological_process [GO_REF:0000015]
2. oxidoreductase activity, acting on the CH-OH group of donors, NAD or NADP as acceptor, enabled by NRE1 [direct assay: PMID 37602278]
3. oxidoreductase activity, acting on the CH-OH group of donors, NAD or NADP as acceptor, enabled by IRC24 [direct assay: PMID 37602278]

Gene products: IRC24, NRE1

Model: NRE1 and IRC24 are benzil reductases